UMP biosynthesis via de novo pathway in Candida boidinii (Yeast)

Class: Pyrimidine metabolism

Sub-pathway: UMP from orotate
Step 2 of 2: Orotidine 5'-phosphate decarboxylase, gene URA3, UniProt Q01378, EC 4.1.1.23
  orotidine 5'-phosphate + H(+) = UMP + CO2 [RHEA:11596]
